naphthomycin E (cpd45770) in ModelSEED biochemistry

formula C40H46NO9, charge -1, mass 685.813; SMILES C/C1=C/C=C\C=C\[C@H](C)[C@@H](O)CC(=O)/C(C)=C/C[C@H](O)/C=C/[C@H](C)[C@H](O)[C@@H](C)/C=C(\C)C(=O)c2c([O-])c(C)cc3c2C(=O)C=C(NC1=O)C3=O; InChIKey IFFKOSSIDVBUOW-RFMJUQBQSA-M

MetaCyc CPD-21922

Formed in:
- pronaphthomycin => H2O + H+ + naphthomycin E (rxn59618)
Consumed in:
- O2 + H+ + Cl- + FADH2 + naphthomycin E => 2 H2O + FAD + naphthomycin A (rxn57276)